bufalin
Homo sapiens, Comparative Toxicogenomics Database, MeSH C022777

Bufalin results in decreased expression of protein:
- COPE, DUT, ENO1, GSTP1, HNRNPH1, HNRNPK, HSPB1, PPA1, PPP2CB, PSMA3, RPLP0, TARDBP, TCP1, TMOD3, TPI1, TPT1 (PMID 23091618)
- GRB2, MAP2K7, MAP3K3, MMP1, NOS2, PTGS2, PTK2, RELA, RHOA, ROCK1, SOS1, VEGFA (PMID 23949904)
- BCL2L1, BCL2L10 (PMID 21259053)
- BCL2 (PMID 27444971)
- MKI67 (PMID 36924737)
- TYMS (PMID 39949800)

Bufalin results in increased expression of protein:
- ACTB, ACTG1, DNAJB11, KRT18, RPSA, SARNP (PMID 23091618)
- APAF1, CYCS, ENDOG, FAS, FASLG (PMID 27444971)
- BCL2L11 (PMID 36924737)

Bufalin results in increased expression of mRNA:
- CASP3, DDIT3, ENDOG (PMID 27444971)
- FOS, IL1B, TNF (PMID 10712238)
- CYP3A4 (PMID 22178124)

Bufalin results in decreased phosphorylation of protein:
- AKT1, MAPK1, MAPK3 (PMID 36924737)
- EIF2AK3, JUN (PMID 23949904)

Bufalin results in decreased expression of mRNA:
- BCL2, MYC (PMID 7658701)
- MMP2, MMP9 (PMID 23949904)
- HSPA5 (PMID 27444971)

Bufalin results in decreased activity of protein:
- MAPK1, MAPK3, MAPK8, MAPK9, MMP9 (PMID 21922632)

Bufalin results in increased activity of protein:
- CASP3 (PMID 36924737)
- CASP9 (PMID 27444971)

Bufalin results in increased phosphorylation of protein:
- MAPK1, MAPK3 (PMID 10712238)

Bufalin results in decreased secretion of protein:
- MMP2, MMP9 (PMID 23949904)

Bufalin results in increased expression of protein modified form:
- CASP3 (PMID 27444971)

Bufalin results in increased cleavage of protein:
- PARP1 (PMID 23091618)

Bufalin affects the localization of protein:
- RELA (PMID 23091618)

Interactions in context:
- bufalin inhibits the reaction [ABCB1 protein results in increased transport of quinidinium] (PMID 23104431)
- bufalin results in increased phosphorylation of and results in decreased expression of AKT1 protein (PMID 23949904)
- bufalin inhibits the reaction [HSPB1 protein binds to CYCS protein] (PMID 23091618)
- HSPB1 protein inhibits the reaction [bufalin inhibits the reaction [HSPB1 protein binds to CYCS protein]] (PMID 23091618)
- bufalin promotes the reaction [CYP3A4 protein results in increased metabolism of Midazolam] (PMID 22178124)
- bufalin results in increased expression of and results in increased activity of CYP3A4 protein (PMID 22178124)
- CYP3A4 protein results in increased metabolism of bufalin (PMID 22178124)
- Ketoconazole inhibits the reaction [CYP3A4 protein results in increased metabolism of bufalin] (PMID 22178124)
- 2-(2-(4-(4-nitrobenzyloxy)phenyl)ethyl)isothiourea methanesulfonate inhibits the reaction [bufalin results in increased expression of FOS mRNA] (PMID 10712238)
- 2-(2-amino-3-methoxyphenyl)-4H-1-benzopyran-4-one inhibits the reaction [bufalin results in increased expression of FOS mRNA] (PMID 10712238)
- bufalin results in increased expression of and results in decreased phosphorylation of FOXO1 protein (PMID 36924737)
- benzyloxycarbonylleucyl-leucyl-leucine aldehyde inhibits the reaction [bufalin results in decreased expression of HSPB1 protein] (PMID 23091618)
- HSPB1 protein inhibits the reaction [bufalin affects the localization of RELA protein] (PMID 23091618)
- HSPB1 protein inhibits the reaction [bufalin results in increased cleavage of PARP1 protein] (PMID 23091618)
- HSPB1 protein results in decreased susceptibility to bufalin (PMID 23091618)
- 2-(2-(4-(4-nitrobenzyloxy)phenyl)ethyl)isothiourea methanesulfonate inhibits the reaction [bufalin results in increased expression of IL1B mRNA] (PMID 10712238)
- 2-(2-amino-3-methoxyphenyl)-4H-1-benzopyran-4-one inhibits the reaction [bufalin results in increased expression of IL1B mRNA] (PMID 10712238)
- Ro 31-8220 inhibits the reaction [bufalin results in increased expression of IL1B mRNA] (PMID 10712238)
- SB 203580 promotes the reaction [bufalin results in increased expression of IL1B mRNA] (PMID 10712238)
- 2-(2-(4-(4-nitrobenzyloxy)phenyl)ethyl)isothiourea methanesulfonate inhibits the reaction [bufalin results in increased phosphorylation of MAPK1 protein] (PMID 10712238)
- Ro 31-8220 inhibits the reaction [bufalin results in increased phosphorylation of MAPK1 protein] (PMID 10712238)
- SB 203580 promotes the reaction [bufalin results in increased phosphorylation of MAPK1 protein] (PMID 10712238)
- 2-(2-(4-(4-nitrobenzyloxy)phenyl)ethyl)isothiourea methanesulfonate inhibits the reaction [bufalin results in increased phosphorylation of MAPK3 protein] (PMID 10712238)
- Ro 31-8220 inhibits the reaction [bufalin results in increased phosphorylation of MAPK3 protein] (PMID 10712238)
- SB 203580 promotes the reaction [bufalin results in increased phosphorylation of MAPK3 protein] (PMID 10712238)
- bufalin results in decreased expression of and results in decreased activity of MMP2 protein (PMID 21922632, 23949904)
- bufalin results in decreased expression of and results in decreased activity of MMP9 protein (PMID 23949904)
- bufalin promotes the reaction [TNFSF10 protein results in increased cleavage of PARP1 protein] (PMID 21259053)
- bufalin results in decreased phosphorylation of and results in decreased activity of STAT3 protein (PMID 21259053)
- SB 203580 promotes the reaction [bufalin results in increased expression of TNF mRNA] (PMID 10712238)
- [chan su results in increased abundance of bufalin] which results in increased susceptibility to TNFSF10 protein (PMID 21259053)

Effects on cell and tissue processes:
- bufalin results in decreased activation of protein kinase B activity, in Bone and Bones, Cell Line, Tumor (PMID 23091618)
- HSPB1 protein inhibits the reaction [bufalin results in decreased activation of protein kinase B activity], in Bone and Bones, Cell Line, Tumor (PMID 23091618)
- bufalin affects alcohol metabolic process, in A549 Cells (PMID 36924737)
- [bufalin affects alcohol metabolic process] which results in decreased abundance of 2-amino-2-methyl-1,3-propandiol, in A549 Cells (PMID 36924737)
- bufalin affects amide metabolic process, in A549 Cells (PMID 36924737)
- [bufalin affects amide metabolic process] which results in increased abundance of Allantoin, in A549 Cells (PMID 36924737)
- bufalin affects amine metabolic process, in A549 Cells (PMID 36924737)
- [bufalin affects amine metabolic process] which results in decreased abundance of Tyramine, in A549 Cells (PMID 36924737)
- bufalin affects amino acid metabolic process, in A549 Cells (PMID 36924737)
- [bufalin affects amino acid metabolic process] which results in decreased abundance of 1-methylhistidine, in A549 Cells (PMID 36924737)
- [bufalin affects amino acid metabolic process] which results in increased abundance of Arginine, in A549 Cells (PMID 36924737)
- bufalin results in increased apoptotic process, in A549 Cells (PMID 36924737)
- bufalin affects carbohydrate metabolic process, in A549 Cells (PMID 36924737)
- [bufalin affects carbohydrate metabolic process] which results in decreased abundance of Mannose, in A549 Cells (PMID 36924737)
- [bufalin affects carbohydrate metabolic process] which results in increased abundance of Isomaltose, in A549 Cells (PMID 36924737)
- [bufalin affects carbohydrate metabolic process] which results in increased abundance of Melibiose, in A549 Cells (PMID 36924737)
- [bufalin affects carbohydrate metabolic process] which results in increased abundance of N,N-diacetylchitobiose, in A549 Cells (PMID 36924737)
- bufalin affects carboxylic acid metabolic process, in A549 Cells (PMID 36924737)
- [bufalin affects carboxylic acid metabolic process] which results in decreased abundance of desmedipham, in A549 Cells (PMID 36924737)
- bufalin affects carnitine metabolic process, in A549 Cells (PMID 36924737)
- [bufalin affects carnitine metabolic process] which results in increased abundance of Carnitine, in A549 Cells (PMID 36924737)
- bufalin results in increased cell death, in MCF-7 Cells (PMID 22560901)
- bufalin results in decreased cell migration, in Liver, Cell Line, Tumor (PMID 23949904)
- bufalin results in decreased cell population proliferation, in MCF-7 Cells (PMID 22560901)
- bufalin results in decreased cell population proliferation, in A549 Cells (PMID 36924737)
- [bufalin results in decreased cell population proliferation] which results in decreased expression of MKI67 protein, in A549 Cells (PMID 36924737)
- [Cisplatin co-treated with bufalin] results in decreased cell population proliferation, in A549 Cells (PMID 36924737)
- bufalin results in decreased cellular metabolic process, in HL-60 Cells (PMID 35447139)
- bufalin results in decreased cellular metabolic process, in A549 Cells (PMID 36924737)
- bufalin affects daunorubicin metabolic process, in A549 Cells (PMID 36924737)
- [bufalin affects daunorubicin metabolic process] which results in increased abundance of Daunorubicin, in A549 Cells (PMID 36924737)
- bufalin affects heterocycle metabolic process, in A549 Cells (PMID 36924737)
- [bufalin affects heterocycle metabolic process] which results in decreased abundance of Imiquimod, in A549 Cells (PMID 36924737)
- bufalin affects hydrocarbon metabolic process, in A549 Cells (PMID 36924737)
- [bufalin affects hydrocarbon metabolic process] which results in increased abundance of schizandrin A, in A549 Cells (PMID 36924737)
- bufalin affects indole metabolic process, in A549 Cells (PMID 36924737)
- [bufalin affects indole metabolic process] which results in increased abundance of N-(3-pyridyl)indomethacinamide, in A549 Cells (PMID 36924737)
- bufalin results in increased negative regulation of cell population proliferation, in Hep G2 Cells (PMID 39949800)
- bufalin results in increased negative regulation of cell population proliferation, in Liver, Tumor Cells, Cultured (PMID 39949800)
- bufalin results in increased negative regulation of G2/M transition of mitotic cell cycle, in Bone and Bones, Cell Line, Tumor (PMID 23091618)
- bufalin results in increased negative regulation of NIK/NF-kappaB signaling, in Bone and Bones, Cell Line, Tumor (PMID 23091618)
- HSPB1 protein inhibits the reaction [bufalin results in increased negative regulation of NIK/NF-kappaB signaling], in Bone and Bones, Cell Line, Tumor (PMID 23091618)
- bufalin affects organophosphate metabolic process, in A549 Cells (PMID 36924737)
- [bufalin affects organophosphate metabolic process] which results in decreased abundance of 4-hydroxyisoleucine, in A549 Cells (PMID 36924737)
- [bufalin affects organophosphate metabolic process] which results in decreased abundance of gamma-glutamylglutamate, in A549 Cells (PMID 36924737)
- [bufalin affects organophosphate metabolic process] which results in decreased abundance of glutamylalanine, in A549 Cells (PMID 36924737)
- [bufalin affects organophosphate metabolic process] which results in decreased abundance of Ornithine, in A549 Cells (PMID 36924737)
- [bufalin affects organophosphate metabolic process] which results in decreased abundance of triethyl phosphate, in A549 Cells (PMID 36924737)
- bufalin affects phosphatidylcholine metabolic process, in A549 Cells (PMID 36924737)
- [bufalin affects phosphatidylcholine metabolic process] which results in increased abundance of 1,2-Dipalmitoylphosphatidylcholine, in A549 Cells (PMID 36924737)
- BCL2L10 protein inhibits the reaction [bufalin promotes the reaction [TNFSF10 protein results in increased positive regulation of apoptotic process]], in Breast, MDA-MB-231 Cells (PMID 21259053)
- bufalin promotes the reaction [TNFSF10 protein results in increased positive regulation of apoptotic process], in Breast, MDA-MB-231 Cells (PMID 21259053)
- bufalin results in increased positive regulation of apoptotic process, in Bone and Bones, Cell Line, Tumor (PMID 23091618)
- bufalin results in increased positive regulation of apoptotic process, in Lung, Cell Line, Tumor (PMID 27444971)
- HSPB1 protein inhibits the reaction [bufalin results in increased positive regulation of apoptotic process], in Bone and Bones, Cell Line, Tumor (PMID 23091618)
- Acetylcysteine inhibits the reaction [bufalin results in increased positive regulation of cell death], in Lung, Cell Line, Tumor (PMID 27444971)
- bufalin promotes the reaction [TNFSF10 protein results in increased positive regulation of cysteine-type endopeptidase activity involved in apoptotic process], in Breast, MDA-MB-231 Cells (PMID 21259053)
- bufalin results in decreased positive regulation of mitochondrial membrane potential, in Lung, Cell Line, Tumor (PMID 27444971)
- bufalin results in increased positive regulation of reactive oxygen species biosynthetic process, in Lung, Cell Line, Tumor (PMID 27444971)
- bufalin affects purine nucleoside metabolic process, in A549 Cells (PMID 36924737)
- [bufalin affects purine nucleoside metabolic process] which results in increased abundance of S-Adenosylhomocysteine, in A549 Cells (PMID 36924737)
- bufalin affects purine nucleotide metabolic process, in A549 Cells (PMID 36924737)
- [bufalin affects purine nucleotide metabolic process] which results in increased abundance of Adenosine Diphosphate, in A549 Cells (PMID 36924737)
- bufalin affects ribonucleoside metabolic process, in A549 Cells (PMID 36924737)
- [bufalin affects ribonucleoside metabolic process] which results in increased abundance of allopurinol riboside, in A549 Cells (PMID 36924737)
